Pathway figure: Schematic diagram of the SPS-sensing pathway of extracellular amino acids
Paper: Regulation of Amino Acid, Nucleotide, and Phosphate Metabolism in Saccharomyces cerevisiae. Per O. Ljungdahl, et al. Genetics. 2012 Mar;190(3):885-929. PMC3296254, F11
Automatic matches of the figure's words to Homo sapiens gene names (unchecked): SERPINF2, SLC15A3, SULT1A1, SULT1A2, ARSI, TCF23, CAT, CRAT, GLYAT, PSMA1, PSMA2, PSMA3, PSMA4, PSMA5, PSMA6, PSMA7, PSMA8, PSMB1, PSMB10, PSMB2, PSMB3, PSMB4, PSMB5, PSMB6, PSMB7, PSMB8, PSMB9, PSMC1, PSMC2, PSMC3, PSMC4, PSMC5, PSMC6, PSMD1, PSMD10, PSMD11, PSMD12, PSMD13, PSMD14, PSMD2, PSMD3, PSMD4, PSMD5, PSMD6, PSMD7, PSMD8, PSMD9, PSME1, PSME2, PSME3, PSMF1, SEM1, USP5

Caption: Schematic diagram of the SPS-sensing pathway of extracellular amino acids. (A) In cells grown in the absence of inducing amino acids (left), the SPS sensor of extracellular amino acids is present in the plasma membrane (PM) in its preactivation conformation (), and the transcription of SPS-sensor-regulated genes, i.e., amino acid permeases (AAP), occurs at basal levels, and cells exhibit low rates of amino acid uptake. The transcription factors Stp1 and Stp2 (DNA-binding motifs, green boxes) are synthesized as inactive precursors that localize to the cytosol due to the presence of their N-terminal regulatory domain (anchor) that prevents them from efficiently entering the nucleus. Low levels of full-length Stp1 and Stp2 that escape cytoplasmic retention (dashed arrow, left panel) are prevented from derepressing AAP gene expression due to activity of the Asi complex (Asi1–Asi2–Asi3) (; ). In the presence of extracellular amino acids (right panel), the SPS (Ssy1-Ptr3-Ssy5) sensor activates the intrinsic proteolytic activity of the Ssy5 protease, resulting in the endoproteolytic processing of Stp1 and Stp2 (scissors). The shorter activated forms of Stp1 and Stp2 lacking regulatory domains are targeted to the nucleus where, together with Dal81, they bind SPS-sensor-regulated promoters (UASaa) and induce transcription (; ). The increased transcription of AAP genes results in increased rates of amino uptake. AAPs are cotranslationally inserted into the ER membrane, which is contiguous with the outer nuclear membrane. Movement of AAPs to the PM (represented by the dashed arrow, right panel) requires the ER membrane-localized chaperone Shr3 ( ; ). (B) Transporter-based model for Ssy1 amino acid receptor function (). Similar to canonical transporters, Ssy1 can attain four conformational states. However, in contrast to transporters, interconversion between the outward-facing ligand bound state and the inward-facing ligand bound state (reaction 3) is prevented by a ligand-induced reaction barrier. The outward-facing conformations of the Ssy1 sensor are thought to be signaling (green), and the inward-facing conformations are nonsignaling (red). (C) Multistep regulation of the Ssy5 endoprotease. Ssy5 is expressed as an inactive zymogen (left) composed of a prodomain that assists the folding of the Cat domain. Ssy5 is auto-processed when the Cat domain attains an active conformation. The noncovalently attached prodomain remains bound to the Cat domain, forming an inactive but catalytically competent “primed” protease complex. Primed Ssy5 is incorporated as a subcomplex of the SPS sensor via protein–protein interactions involving Ptr3, where it binds, but does not cleave, its substrates Stp1 and Stp2. In the absence of extracellular amino acids, i.e., under non-inducing conditions (left), the basal level of phosphorylation of a phosphodegron in the prodomain is likely to be determined by counteracting activities of casein kinase I (Yck1 and Yck2) and the phosphatase PP2A with its regulatory subunit Rts1 (Eckert-Boulet et al. 2006). In the presence of extracellular amino acids (right), the primary amino acid sensor Ssy1 is stabilized in a conformation that triggers intracellular signaling. This conformation increases the level of phosphorylation of the prodomain phosphodegron (), presumably by increasing the accessibility of Yck1 or Yck2. An increased level of phosphorylation within the degron provides the requisite surface recognized by the SCFGrr1 complex and subsequent polyubiquitylation of lysine residues of the degron. Concomitant with being ubiquitylated, the prodomain is directly targeted for degradation by the 26S proteasome, unfettering the Stp1 and Stp2 processing activity of the Cat domain.
